Asbestos, Amosite
Mus musculus, Comparative Toxicogenomics Database, MeSH D017639

Asbestos, Amosite results in decreased expression of mRNA:
- Acod1, Atp12a, Bhlha9, Cmss1, Mup21, Oas3, Rps27a, Slco3a1, Timp3, Ushbp1, Zcwpw2 (PMID 23917077)
- Cdkn2a (PMID 29112861)

Asbestos, Amosite results in increased expression of mRNA:
- Atp2c2, Bub1, Esyt3, Kcnj6, Mroh3 (PMID 23917077)
- Il6, Pik3cg, Stat3 (PMID 29112861)
- Prl2c2 (PMID 9006111)

Asbestos, Amosite results in increased activity of protein:
- Akt1, Hck, Lck, Mapk1, Mapk3, Ptk2, Src, Stat3 (PMID 29112861)

Asbestos, Amosite results in decreased expression of mRNA alternative form:
- Cdkn2a (PMID 29112861)

Asbestos, Amosite results in decreased expression of protein:
- Cdkn2a (PMID 29112861)

Asbestos, Amosite results in decreased expression of protein alternative form:
- Cdkn2a (PMID 29112861)

Asbestos, Amosite results in increased methylation of exon:
- Cdkn2a (PMID 29112861)

Interactions in context:
- Asbestos, Amosite results in increased susceptibility to [NF2 protein mutant form co-treated with CDKN2A protein mutant form co-treated with TRP53 protein mutant form] (PMID 37441092)
- Acetylcysteine inhibits the reaction [Asbestos, Amosite results in increased expression of PRL2C2 mRNA] (PMID 9006111)

Effects on cell and tissue processes:
- Asbestos, Amosite results in increased cell population proliferation, in Pleural Cavity, Epithelium (PMID 29112861)
- Asbestos, Amosite results in decreased cellular metabolic process, in Embryo, Mammalian, Fibroblasts, Cell Line (PMID 9006111)
- Asbestos, Amosite results in increased cellular response to DNA damage stimulus, in Pleural Cavity, Epithelium (PMID 29112861)
- Asbestos, Amosite results in decreased glutathione biosynthetic process, in Neuroglia, Cell Line (PMID 14613721)
- Asbestos, Amosite results in increased inflammatory response, in Pleural Cavity (PMID 29112861)
- [Asbestos, Amosite results in increased susceptibility to [NF2 protein mutant form co-treated with CDKN2A protein mutant form co-treated with TRP53 protein mutant form]] which results in increased leukocyte migration involved in inflammatory response, in Pleural Cavity (PMID 37441092)
- Asbestos, Amosite promotes the reaction [[NF2 protein mutant form co-treated with CDKN2A protein mutant form co-treated with TRP53 protein mutant form] results in increased macrophage migration], in Diaphragm (PMID 37441092)
- AZD7507 inhibits the reaction [Asbestos, Amosite promotes the reaction [[NF2 protein mutant form co-treated with CDKN2A protein mutant form co-treated with TRP53 protein mutant form] results in increased macrophage migration]], in Diaphragm (PMID 37441092)
- Asbestos, Amosite results in decreased pentose-phosphate shunt, in Neuroglia, Cell Line (PMID 14613721)
- Glutathione inhibits the reaction [Asbestos, Amosite results in decreased pentose-phosphate shunt], in Neuroglia, Cell Line (PMID 14613721)
- Asbestos, Amosite results in increased positive regulation of cell death, in RAW 264.7 Cells (PMID 23917077)
